Organism: Thermosipho africanus (strain TCF52B)

Sub-pathway: S-adenosyl-L-methionine from L-methionine
Step 1 of 1: S-adenosylmethionine synthase, gene metK (THA_108), UniProt B7IEV2, EC 2.5.1.6
  L-methionine + ATP + H2O = S-adenosyl-L-methionine + phosphate + diphosphate [RHEA:21080]
  Cofactors: Mg(2+), K(+)
  Location: Cytoplasm
  Evidence for the pathway: by sequence model

Pathway: S-adenosyl-L-methionine biosynthesis (amino-acid biosynthesis) in Thermosipho africanus (strain TCF52B).
